EC 2.3.2.20: cyclo(L-leucyl-L-phenylalanyl) synthase (BRENDA)
Reaction: L-leucyl-tRNALeu + L-phenylalanyl-tRNAPhe = tRNALeu + tRNAPhe + cyclo(L-leucyl-L-phenylalanyl)
Class: Transferases > Acyltransferases > Aminoacyltransferases
Synonyms: AlbC, CDP, CDPS, cFL synthase, cyclodipeptide synthase, NcdA, NozA

Protein:
- Nocardiopsis sp. CMB-M0232, Bacillus sp. 171095_106, Bacillus sp. NSP9.1, Streptomyces albulus, Streptomyces noursei, Rickettsiella massiliensis, Pseudomonas aeruginosa [James 2016, Jacques 2015, Moutiez 2014b, Canu 2018, Borgman 2019]
- albC (Q8GED7); Streptomyces noursei [Gondry 2009, Sauguet 2011, Moutiez 2014a, Skinnider 2018, Bourgeois 2018, Borgman 2019, Schmitt 2018]
- NCTC11370_02388 (A0A377GCR9); Fluoribacter dumoffii [Bourgeois 2018]
- Ndas_1148 (D7B1W8); Nocardiopsis dassonvillei, Nocardiopsis dassonvillei CIP 107115, Nocardiopsis dassonvillei DSM 43111, Nocardiopsis dassonvillei IMRU 509, Nocardiopsis dassonvillei JCM 7437, Nocardiopsis dassonvillei KCTC 9190, Nocardiopsis dassonvillei NBRC 14626, Nocardiopsis dassonvillei NCTC 10488, Nocardiopsis dassonvillei NRRL B-5397 [Borgman 2019]
- O3I_025450 (K0F6G5); Nocardia brasiliensis, Nocardia brasiliensis ATCC 700358 [Bourgeois 2018]
- RICGR_0139 (A8PKE0); Rickettsiella grylli, Rickettsiella grylli ATCC 700358 [Bourgeois 2018]

Reaction and mechanism:
- L-leucyl-tRNALeu + L-phenylalanyl-tRNAPhe = tRNALeu + tRNAPhe + cyclo(L-leucyl-L-phenylalanyl) ping-pong mechanism with a covalent intermediate in which L-Phe is transferred from Phe-tRNA(Phe) to an active serine; Streptomyces noursei [Sauguet 2011]

Natural substrates and products:
- assembly of the cyclo-Phe-Leu precursor of albonoursin is catalyzed by CDPS AlbC, which also yields a variety of other cyclic dipeptides as minor products; Streptomyces noursei [Borgman 2019]
- the enzyme does not accept other aromatic aminoacyl-tRNA substrates than L-tryptophanyl-tRNA; Nocardiopsis sp. CMB-M0232 [James 2016]
- L-leucyl-tRNALeu + L-phenylalanyl-tRNAPhe -> tRNALeu + tRNAPhe + cyclo(L-leucyl-L-phenylalanyl) (highest activity); Streptomyces albulus [Jacques 2015]
- L-leucyl-tRNALeu + L-phenylalanyl-tRNAPhe -> tRNALeu + tRNAPhe + cyclo(L-leucyl-L-phenylalanyl) (second best activity); Bacillus sp. NSP9.1, Bacillus sp. 171095_106 [Jacques 2015]
- L-leucyl-tRNALeu + L-phenylalanyl-tRNAPhe -> tRNALeu + tRNAPhe + cyclo(L-leucyl-L-phenylalanyl) (the enzyme uses more efficiently Phe-tRNAPhe than any of the Leu-tRNALeu. The efficiency of cyclo(L-phenylalanyl-L-phenylalanyl) synthesis is not affected by the presence of Leu-tRNALeuGAG or Leu-tRNALeuTAA indicating that these molecules do not compete with Phe-tRNAPhe for binding to the enzyme. In contrast, Leu-tRNALeuCAA, Leu-tRNALeuTAG or or Leu-tRNALeuCAG isoacceptors inhibit cyclo(L-phenylalanyl-L-phenylalanyl) synthesis revealing a competition with Phe-tRNAPhe); Streptomyces noursei [Moutiez 2014b]
- L-phenylalanyl-tRNAPhe + L-leucyl-tRNALeu -> tRNAPhe + tRNALeu + cyclo(L-phenylalanyl-L-leucyl); Streptomyces noursei [Borgman 2019]
- L-phenylalanyl-tRNAPhe + L-methionyl-tRNAMet -> tRNAPhe + tRNAMet + cyclo(L-phenylalanyl-L-methionyl) (lowest activity); Streptomyces albulus, Bacillus sp. NSP9.1, Bacillus sp. 171095_106 [Jacques 2015]
- L-phenylalanyl-tRNAPhe + L-phenylalanyl-tRNAPhe -> 2 tRNAPhe + cyclo(L-phenylalanyl-L-phenylalanyl) (highest activity); Bacillus sp. NSP9.1, Bacillus sp. 171095_106 [Jacques 2015]
- L-phenylalanyl-tRNAPhe + L-phenylalanyl-tRNAPhe -> 2 tRNAPhe + cyclo(L-phenylalanyl-L-phenylalanyl) (second best activity); Streptomyces albulus [Jacques 2015]
- L-phenylalanyl-tRNAPhe + L-tyrosinyl-tRNATyr -> tRNAPhe + tRNATyr + cyclo(L-phenylalanyl-L-tyrosinyl); Streptomyces albulus [Jacques 2015]
- L-tryptophanyl-tRNATrp + L-tryptophanyl-tRNATrp -> 2 tRNATrp + cyclo(L-tryptophanyl-L-tryptophanyl); Nocardiopsis sp. CMB-M0232 [James 2016]

Substrates and products:
- cyclodipeptide synthases (CDPSs) use two aminoacyl-tRNAs to catalyze the formation of two peptide bonds leading to cyclodipeptides; Streptomyces noursei, Nocardia brasiliensis, Rickettsiella grylli, Fluoribacter dumoffii, Nocardia brasiliensis ATCC 700358, Rickettsiella grylli ATCC 700358 [Bourgeois 2018]
- enzyme AlbC uses aminoacyl-tRNAs to synthesize various cyclodipeptides, including the reactions of cyclo(L-tyrosyl-L-tyrosyl) synthase, EC 2.3.2.21, and cyclo(L-leucyl-L-leucyl) synthase, EC 2.3.2.22; Streptomyces noursei [Gondry 2009]
- in vivo method for incorporating non-canonical amino acids (ncAAs) into 2,5-DKPs using cyclodipeptide synthases (CDPSs), exploitation of the natural ability of aminoacyl-tRNA synthetases to load ncAAs onto tRNAs, substrate specificity, detailed overview; Rickettsiella massiliensis [Canu 2018]
- mechanism of cyclization with the participation of Y202 in the catalytic function, roles of important residues E182, Y178, N40, and H203, detailed overview; Streptomyces noursei [Schmitt 2018]
- the AlbC catalytic cycle begins with the binding of the first aa-tRNA, with its aminoacyl moiety accommodated in a surface-accessible pocket P1 and transferred onto a conserved serine residue to form an aminoacyl-enzyme intermediate. The second aa-tRNA interacts with this intermediate so that its aminoacyl moiety, accommodated in a wide cavity P2, is transferred to the aminoacyl-enzyme to form a dipeptidyl-enzyme intermediate. Finally, the dipeptidyl moiety undergoes an intramolecular cyclization leading to the final cyclodipeptide; Streptomyces noursei [Skinnider 2018]
- L-leucyl-tRNALeu + L-phenylalanyl-tRNAPhe -> tRNALeu + tRNAPhe + cyclo(L-leucyl-L-phenylalanyl); Streptomyces noursei [Moutiez 2014a]
- L-leucyl-tRNALeu + L-phenylalanyl-tRNAPhe -> tRNALeu + tRNAPhe + cyclo(L-leucyl-L-phenylalanyl) (product: intermediate product of the biosynthetic pathway to albonoursin, cyclo(alpha,beta-dehydroPhe-alpha,beta-dehydroLeu)); Streptomyces noursei [Gondry 2009]
- L-phenylalanyl-tRNAPhe + L-phenylalanyl-tRNAPhe -> 2 tRNAPhe + cyclo(L-phenylalanyl-L-phenylalanyl); Streptomyces noursei [Moutiez 2014a]
- L-phenylalanyl-tRNAPhe + L-prolyl-tRNAPro -> tRNAPhe + tRNAPro + cyclo(L-phenylalanyl-L-prolyl); Rickettsiella massiliensis [Canu 2018]
- L-tyrosinyl-tRNATyr + L-prolyl-tRNAPro -> tRNATyr + tRNAPro + cyclo(L-tyrosinyl-L-prolyl); Rickettsiella massiliensis [Canu 2018]
- L-tyrosinyl-tRNATyr + L-valyl-tRNAVal -> tRNATyr + tRNAVal + cyclo(L-tyrosinyl-L-valyl); Rickettsiella massiliensis [Canu 2018]

Inhibitors (-):
- azetidine-2-carboxylic acid (Aze, production of cyclo(Tyr-Val) is slightly decreased by the addition of Aze, which may reflect competition of Aze versus Val); Rickettsiella massiliensis [Canu 2018]

Function:
- CDPSs structure comparisons, comparison of the XYP and NYH enzymes shows that the two subfamilies mainly differ in the first half of their Rossmann fold, overview. The XYP and the NYH architectures appear as two solutions to stabilize Y202 and facilitate the reactivity of the catalytic S37. Despite these differences, the key catalytic residues (S37, Y202, Y178 and E182, AlbC numbering) are conserved in all CDPSs and have a same location in the catalytic centre of the enzymes. Residues belonging to the signature sequences play parallel roles in the two subfamilies, contributing to the positioning of the catalytic serine and of the crucial Y202 residue. The mode of action of the signature residues however differs, with a more complex network of hydrogen bonds in NYH enzymes. Notably, the signature residues are located in the two catalytic loops at the switch point between the two halves of the Rossmann fold; Streptomyces noursei [Bourgeois 2018]
- CDPSs structure comparisons, comparison of the XYP and NYH enzymes shows that the two subfamilies mainly differ in the first half of their Rossmann fold, overview. The XYP and the NYH architectures appear as two solutions to stabilize Y202 and facilitate the reactivity of the catalytic S37. The XYP and the NYH architectures appear as two solutions to stabilize Y202 and facilitate the reactivity of the catalytic S37. The XYP and the NYH architectures appear as two solutions to stabilize Y202 and facilitate the reactivity of the catalytic S37. Despite these differences, the key catalytic residues (S37, Y202, Y178 and E182, AlbC numbering) are conserved in all CDPSs and have a same location in the catalytic centre of the enzymes. Residues belonging to the signature sequences play parallel roles in the two subfamilies, contributing to the positioning of the catalytic serine and of the crucial Y202 residue. The mode of action of the signature residues however differs, with a more complex network of hydrogen bonds in NYH enzymes. Notably, the signature residues are located in the two catalytic loops at the switch point between the two halves of the Rossmann fold; Nocardia brasiliensis, Rickettsiella grylli, Fluoribacter dumoffii [Bourgeois 2018]
- analysis of the cyclization reaction in the cyclodipeptide synthase AlbC using QM/MM methods and free energy simulations, overview. The catalytic Y202 residue is in its neutral protonated form, and thus, is not likely to serve as a general base during the reaction. The reaction relies on the conserved residue Y202 serving as a proton relay, and the direct proton transfer from the amino group to S37 of AlbC is unlikely. Calculations reveal that the hydroxyl group of tyrosine is more suitable for the proton transfer than hydroxyl groups of other amino acids, such as serine and threonine. Residues E182, N40, Y178 and H203 maintain the correct conformation of the dipeptide needed for the cyclization reaction. The mechanism discovered relies on the amino groups conserved among the entire CDPS family and, thus is expected to be universal among CDPSs. Active site pocket structure of the AlbC cyclodipeptide synthase, overview. Residues N40 and H203 are important for the function of AlbC. Residue Y202 is strictly conserved and suggested to play a key role during the cyclization step of the reaction, Y202 is involved in the cyclization process. Analysis of the cyclization reaction catalyzed by AlbC using a set of simulation techniques, including free energy calculations using molecular mechanics (MM) to establish which group of the complex might participate as proton acceptor/donor, DFT hybrid quantum chemical (QM)/MM potentials together with reaction-path-finding algorithms to test possible mechanistic pathways, and QM/MM free energy calculations to determine reaction barriers, detailed overview; Streptomyces noursei [Schmitt 2018]
- structural studies on the CDPS AlbChave lead to the identification of the two pockets P1 and P2 and show that these pockets are bordered by eight and seven residues, respectively. Cyclodipeptides produced by CDPSs, general overview; Streptomyces noursei [Skinnider 2018]
- the CDPS adopts a common architecture with a monomer built around a Rossmann fold domain that displays structural similarity to the catalytic domain of the two class Ic aminoacyl-tRNA synthetases (aaRSs), TyrRS and TrpRS. It contains a deep surface-accessible pocket P1, the location of which corresponds to that of the aminoacyl-binding pocket of the two aaRSs. Catalytic mechanism, overview; Rickettsiella massiliensis [Canu 2018]
- the CDPS catalytic mechanism entails initial covalent tethering of the aminoacyl moiety from the first aa-tRNA substrate onto a conserved active site serine (Ser) residue. Nucleophilic attack of the amino nitrogen on the carbonyl carbon from the second aa-tRNA substrate yields the first peptide bond. The resulting enzyme-linked dipeptidyl intermediate then undergoes intramolecular peptide bond formation to yield the DKP group with concomitant release from the active site. The two aa-tRNA substrates bind at different sites of the CDPS; Pseudomonas aeruginosa, Streptomyces noursei, Nocardiopsis dassonvillei [Borgman 2019]
- evolution (CDPSs fall into two subfamilies, NYH and XYP, characterized by the presence of specific sequence signatures. Comparison of the XYP and NYH enzymes shows that the two subfamilies mainly differ in the first half of their Rossmann fold. The XYP and NYH motifs correspond to two structural solutions to facilitate the reactivity of the catalytic serine residue. The CDPS from Fluoribacter dumoffii belongs to the XYP subfamily); Fluoribacter dumoffii [Bourgeois 2018]
- evolution (CDPSs fall into two subfamilies, NYH and XYP, characterized by the presence of specific sequence signatures. Comparison of the XYP and NYH enzymes shows that the two subfamilies mainly differ in the first half of their Rossmann fold. The XYP and NYH motifs correspond to two structural solutions to facilitate the reactivity of the catalytic serine residue. The CDPS from Nocardia brasiliensis belongs to the XYP subfamily); Nocardia brasiliensis [Bourgeois 2018]
- evolution (CDPSs fall into two subfamilies, NYH and XYP, characterized by the presence of specific sequence signatures. Comparison of the XYP and NYH enzymes shows that the two subfamilies mainly differ in the first half of their Rossmann fold. The XYP and NYH motifs correspond to two structural solutions to facilitate the reactivity of the catalytic serine residue. The CDPS from Rickettsiella grylli belongs to the XYP subfamily); Rickettsiella grylli [Bourgeois 2018]
- evolution (CDPSs fall into two subfamilies, NYH and XYP, characterized by the presence of specific sequence signatures. Comparison of the XYP and NYH enzymes shows that the two subfamilies mainly differ in the first half of their Rossmann fold. The XYP and NYH motifs correspond to two structural solutions to facilitate the reactivity of the catalytic serine residue. The CDPS from Streptomyces noursei belongs to the NYH subfamily); Streptomyces noursei [Bourgeois 2018]
- evolution (methyltransferase homologues are commonly encoded within putative CDPS gene clusters, yet methyltransferases from only two of these clusters have been characterized to date. One leads to methylated members of the nocazine/XR334 (e.g. XR334) family and the other catalyzes DKP N-methylation of cyclo(L-tryptophanyl-L-tryptophanyl) (cWW) to yield dimethyl-cyclo-Trp-Trp (Me2-cWW)); Nocardiopsis dassonvillei [Borgman 2019]
- evolution (the entire family of CDPSs can be classified into two subfamilies, so called NYH and XYP, characterized by the presence of specific sequence signatures at positions N40, Y202, and H203. The residues, N40 and H203 are suggested to play a role in the stabilization of other residues in the catalytic center and are not conserved among the CDPS family, but are important for the function of AlbC); Streptomyces noursei [Schmitt 2018]
- metabolism (comparison of different CDPS-containing biosynthetic pathways, enzyme AlbC is involved in the albonoursin biosynthetic pathway, overview. Assembly of the cyclo-Phe-Leu precursor of albonoursin is catalyzed by CDPS AlbC, which also yields a variety of other cyclic dipeptides as minor products); Streptomyces noursei [Borgman 2019]
- metabolism (comparison of different CDPS-containing biosynthetic pathways, enzyme BcmA is involved in the bicyclomycin biosynthetic pathway, overview. The proposed bicyclomycin (i.e. (1S,6R)-6-hydroxy-5-methylidene-1-[(2S)-1,2,3-trihydroxy-2-methylpropyl]-2-oxa-7,9-diazabicyclo[4.2.2]decane-8,10-dione) biosynthetic pathway features a cascade of oxidative transformations); Pseudomonas aeruginosa [Borgman 2019]
- metabolism (comparison of different CDPS-containing biosynthetic pathways, the enzyme encoded by gene ndas_1148 is involved in the XR334 (i.e. (3Z,6Z)-3-benzylidene-6-[(4-methoxyphenyl)methylidene]piperazine-2,5-dione) biosynthetic pathway, overview); Nocardiopsis dassonvillei [Borgman 2019]
- metabolism (various cyclodipeptide-tailoring enzymes are found in 2,5-diketopiperazine (2,5-DKP) biosynthetic pathways); Rickettsiella massiliensis [Canu 2018]
- physiological function (cyclodipeptide synthases (CDPSs) are recognized catalysts of 2,5-diketopiperazine (DKP) assembly, employing two aminoacyl-tRNAs (aa-tRNAs) as substrates. Representative 2,5-diketopiperazine (DKP) natural products and bioactivities, overview); Pseudomonas aeruginosa, Streptomyces noursei, Nocardiopsis dassonvillei [Borgman 2019]
- physiological function (cyclodipeptide synthases incorporate non-canonical amino acids into 2,5-diketopiperazines through a ping-pong catalytic mechanism for the stereospecific formation of various cyclodipeptides [cyclo(l-AA1-l-AA2), with AA1 and AA2 corresponding to the two incorporated aminoacyl moieties]); Rickettsiella massiliensis [Canu 2018]

Variants:
- E182A mutation in putative catalytic pocket, inactive; Streptomyces noursei [Sauguet 2011]
- E182D mutation in putative catalytic pocket, about 1% of wild-type activity; Streptomyces noursei [Sauguet 2011]
- E182Q mutation in putative catalytic pocket, inactive; Streptomyces noursei [Sauguet 2011]
- F59A about 10% of wild-type activity; Streptomyces noursei [Sauguet 2011]
- G35A mutation in putative catalytic pocket, about 5% of wild-type activity; Streptomyces noursei [Sauguet 2011]
- G79A about 70% of wild-type activity; Streptomyces noursei [Sauguet 2011]
- H31A inactive; Streptomyces noursei [Sauguet 2011]
- L200N mutation in putative catalytic pocket; Streptomyces noursei [Sauguet 2011]
- L33Y/L185D mutation in putative catalytic pocket, inactive; Streptomyces noursei [Sauguet 2011]
- P184A about 40% of wild-type activity; Streptomyces noursei [Sauguet 2011]
- S37A mutation in putative catalytic pocket, inactive; Streptomyces noursei [Sauguet 2011]
- S37C mutation in putative catalytic pocket, about 5% of wild-type activity; Streptomyces noursei [Sauguet 2011]
- W54A inactive; Streptomyces noursei [Sauguet 2011]
- Y128A inactive; Streptomyces noursei [Sauguet 2011]
- Y178A mutation in putative catalytic pocket, inactive; Streptomyces noursei [Sauguet 2011]
- Y178F mutation in putative catalytic pocket, about 10% of wild-type activity; Streptomyces noursei [Sauguet 2011]
- Y202A mutation in putative catalytic pocket; Streptomyces noursei [Sauguet 2011]
- Y202F (the mutation does not affect the formation of the aminoacyl enzyme intermediate5, but leads to the accumulation of the covalent dipeptidyl enzyme intermediate, which is not observed with the wild-type enzyme); Streptomyces noursei [Schmitt 2018]
- Y202F mutation in putative catalytic pocket, about 15% of wild-type activity; Streptomyces noursei [Sauguet 2011]

Crystal structure:
- hanging drop vapor diffusion method, using 10% (w/v) PEG8000, 50 mM KCl, 50 mM sodium cacodylate, pH 6.0; Streptomyces noursei [Moutiez 2014a]
- purified recombinant enzyme, crystallization from 11% PEG 3350, 0.1 M HEPES, pH 7.5, and 0.2 M L-Pro, X-ray difffraction structure determination and analysis at 3.06 A resolution; Fluoribacter dumoffii [Bourgeois 2018]
- purified recombinant enzyme, crystallization from 15.2% PEG 3350, 0.1 M potassium fluoride, X-ray difffraction structure determination and analysis at 1.99 A resolution; Rickettsiella grylli [Bourgeois 2018]
- purified recombinant enzyme, crystallization from 22% PEG 3350, 0.2 M tri-ammonium citrate, pH 7.0, X-ray difffraction structure determination and analysis at 3.18 A resolution; Nocardia brasiliensis [Bourgeois 2018]
- to 1.9 A resolution, monomer that presents a compact alpha/beta structure. It is composed of a central beta-sheet with five parallel beta strands surrounded by ten alpha helices. AlbC contains a deep pocket, highly conserved among cyclodipeptide synthases. This pocket accommodates the aminoacyl moiety of the aa-tRNA substrate; Streptomyces noursei [Sauguet 2011]

Cloning:
- expression in Escherichia coli; Streptomyces noursei [Sauguet 2011]
- gene albC, recombinant expression in Escherichia coli strain BL21AI, subcloning in Escherichia coli strain DH5alpha; Streptomyces noursei [Bourgeois 2018]
- gene albC, sequence comparisons and phylogenetic analysis, recombinant expression of codon-optimized gene in Escherichia coli strain M15; Streptomyces noursei [Skinnider 2018]
- gene bmcA, recombinant expression of the bcm cluster in heterologous host Streptomyces coelicolor, resulting in production of bicyclomycin; Pseudomonas aeruginosa [Borgman 2019]
- gene NCTC11370_02388, recombinant expression in Escherichia coli strain BL21AI, subcloning in Escherichia coli strain DH5alpha; Fluoribacter dumoffii [Bourgeois 2018]
- gene O3I_025450, recombinant expression in Escherichia coli strain BL21AI, subcloning in Escherichia coli strain DH5alpha; Nocardia brasiliensis [Bourgeois 2018]
- gene RICGR_0139, recombinant expression in Escherichia coli strain BL21AI, subcloning in Escherichia coli strain DH5alpha; Rickettsiella grylli [Bourgeois 2018]

Purification:
- recombinant enzyme from Escherichia coli strain BL21AI; Streptomyces noursei, Nocardia brasiliensis, Rickettsiella grylli, Fluoribacter dumoffii [Bourgeois 2018]
- recombinant protein; Streptomyces noursei [Sauguet 2011]

Application:
- synthesis (CDPSs are good candidates for the biological production of 2,5-diketopiperazines (2,5-DKPs) because their heterologous expression in Escherichia coli is easy to implement and leads up to high amounts of cyclodipeptides recovered in culture supernatants. CDPSs are often found within biosynthetic gene clusters containing diverse tailoring enzymes responsible for further chemical modifications of the produced cyclodipeptides); Rickettsiella massiliensis [Canu 2018]
- synthesis (cyclodipeptide synthases (CDPSs) use two aminoacyl-tRNAs to catalyze the formation of two peptide bonds leading to cyclodipeptides that can be further used for the synthesis of diketopiperazines); Streptomyces noursei, Nocardia brasiliensis, Rickettsiella grylli, Fluoribacter dumoffii [Bourgeois 2018]

Names used:
- AlbC; Streptomyces noursei [Sauguet 2011, Moutiez 2014a, Moutiez 2014b, Skinnider 2018, Bourgeois 2018, Borgman 2019, Schmitt 2018]
- BcmA; Pseudomonas aeruginosa [Borgman 2019]
- CDP; Streptomyces noursei [Moutiez 2014a]
- CDPS; Streptomyces noursei, Nocardiopsis sp. CMB-M0232, Streptomyces albulus, Bacillus sp. NSP9.1, Bacillus sp. 171095_106, Rickettsiella massiliensis, Nocardia brasiliensis, Rickettsiella grylli, Fluoribacter dumoffii, Pseudomonas aeruginosa, Nocardiopsis dassonvillei [Sauguet 2011, James 2016, Jacques 2015, Moutiez 2014b, Canu 2018, Skinnider 2018, Bourgeois 2018, Borgman 2019, Schmitt 2018]
- CDPS 22; Rickettsiella massiliensis [Canu 2018]
- CDPS39; Nocardia brasiliensis [Bourgeois 2018]
- cyclodipeptide synthase; Streptomyces noursei, Nocardiopsis sp. CMB-M0232, Streptomyces albulus, Bacillus sp. NSP9.1, Bacillus sp. 171095_106, Rickettsiella massiliensis, Nocardia brasiliensis, Rickettsiella grylli, Fluoribacter dumoffii, Pseudomonas aeruginosa, Nocardiopsis dassonvillei [Sauguet 2011, James 2016, Jacques 2015, Moutiez 2014a, Moutiez 2014b, Canu 2018, Bourgeois 2018, Borgman 2019, Schmitt 2018]
- cyclodipeptide synthases; Streptomyces noursei [Skinnider 2018]
- Fdum-CDPS; Fluoribacter dumoffii [Bourgeois 2018]
- Nbra-CDPS; Nocardia brasiliensis [Bourgeois 2018]
- NcdA; Nocardiopsis sp. CMB-M0232 [James 2016]
- NCTC11370_02388; Fluoribacter dumoffii [Bourgeois 2018]
- Ndas_1148; Nocardiopsis dassonvillei [Borgman 2019]
- NozA; Nocardiopsis sp. CMB-M0232 [James 2016]
- O3I_025450; Nocardia brasiliensis [Bourgeois 2018]
- Rgry-CDPS; Rickettsiella grylli [Bourgeois 2018]
- RICGR_0139; Rickettsiella grylli [Bourgeois 2018]

References:
[Gondry 2009] Gondry, M.; Sauguet, L.; Belin, P.; Thai, R.; Amouroux, R.; Tellier, C.; Tuphile, K.; Jacquet, M.; Braud, S.; Courcon, M.; Masson, C.; Dubois, S.; Lautru, S.; Lecoq, A.; Hashimoto, S.; Genet, R.; Pernodet, J.L. Cyclodipeptide synthases are a family of tRNA-dependent peptide bond-forming enzymes (2009), Nat. Chem. Biol., 5, 414-420.
[Sauguet 2011] Sauguet, L.; Moutiez, M.; Li, Y.; Belin, P.; Seguin, J.; Le Du, M.H.; Thai, R.; Masson, C.; Fonvielle, M.; Pernodet, J.L.; Charbonnier, J.B.; Gondry, M. Cyclodipeptide synthases, a family of class-I aminoacyl-tRNA synthetase-like enzymes involved in non-ribosomal peptide synthesis (2011), Nucleic Acids Res., 39, 4475-4489.
[James 2016] James, E.D.; Knuckley, B.; Alqahtani, N.; Porwal, S.; Ban, J.; Karty, J.A.; Viswanathan, R.; Lane, A.L. Two distinct cyclodipeptide synthases from a marine actinomycete catalyze biosynthesis of the same diketopiperazine natural product (2016), ACS Synth. Biol., 5, 547-553.
[Jacques 2015] Jacques, I.; Moutiez, M.; Witwinowski, J.; Darbon, E.; Martel, C.; Seguin, J.; Favry, E.; Thai, R.; Lecoq, A.; Dubois, S.; Pernodet, J.; Gondry, M.; Belin, P. Analysis of 51 cyclodipeptide synthases reveals the basis for substrate specificity (2015), Nat. Chem. Biol., 11, 721-727.
[Moutiez 2014a] Moutiez, M.; Schmitt, E.; Seguin, J.; Thai, R.; Favry, E.; Belin, P.; Mechulam, Y.; Gondry, M. Unravelling the mechanism of non-ribosomal peptide synthesis by cyclodipeptide synthases (2014), Nature Commun., 5, 5141.
[Moutiez 2014b] Moutiez, M.; Seguin, J.; Fonvielle, M.; Belin, P.; Jacques, I.B.; Favry, E.; Arthur, M.; Gondry, M. Specificity determinants for the two tRNA substrates of the cyclodipeptide synthase AlbC from Streptomyces noursei (2014), Nucleic Acids Res., 42, 7247-7258.
[Canu 2018] Canu, N.; Belin, P.; Thai, R.; Correia, I.; Lequin, O.; Seguin, J.; Moutiez, M.; Gondry, M. Incorporation of non-canonical amino acids into 2,5-diketopiperazines by cyclodipeptide synthases (2018), Angew. Chem. Int. Ed. Engl., 57, 3118-3122 .
[Skinnider 2018] Skinnider, M.A.; Johnston, C.W.; Merwin, N.J.; Dejong, C.A.; Magarvey, N.A. Global analysis of prokaryotic tRNA-derived cyclodipeptide biosynthesis (2018), BMC Genomics, 19, 45 .
[Bourgeois 2018] Bourgeois, G.; Seguin, J.; Babin, M.; Belin, P.; Moutiez, M.; Mechulam, Y.; Gondry, M.; Schmitt, E. Structural basis for partition of the cyclodipeptide synthases into two subfamilies (2018), J. Struct. Biol., 203, 17-26 .
[Borgman 2019] Borgman, P.; Lopez, R.; Lane, A. The expanding spectrum of diketopiperazine natural product biosynthetic pathways containing cyclodipeptide synthases (2019), Org. Biomol. Chem., 17, 2305-2314 .
[Schmitt 2018] Schmitt, E.; Bourgeois, G.; Gondry, M.; Aleksandrov, A. Cyclization reaction catalyzed by cyclodipeptide synthases relies on a conserved tyrosine residue (2018), Sci. Rep., 8, 7031 .